Curated chemical-gene interactions, Comparative Toxicogenomics Database
Organism: Danio rerio

The compound deficiency results in increased expression of mRNA:
- apoeb, CREBBP, nr4a3, ppargc1a, ppargc1b (PMID 24657723)

The compound deficiency results in decreased expression of mRNA:
- appa (PMID 24657723)

Effects on cell and tissue processes:
- the compound inhibits the reaction [Amitriptyline results in increased apoptotic process], in Embryo, Nonmammalian, Cells (PMID 19263520)
- the compound results in decreased response to 3,3',4,4',5-pentachlorobiphenyl, in Embryo, Nonmammalian (PMID 30823661)

Compound: alpha-Tocopherol (MeSH D024502)
